Gene pathway analysis
Pilot study on the effects of dietary conjugated linoleic acid on tumorigenesis and gene expression in PyMT transgenic mice. Margaret Flowers, et al. Carcinogenesis. 2010 Sep;31(9):1642-1649. PMC2930807, F4

Gene pathway analysis. Pathway analysis of downregulated genes was performed using Pathway Miner software from Biorag Web site (http://www.biorag.org). Nodes represent genes that were downregulated by CLA. Lines connecting the nodes represent a relationship between the genes. Thickness of the lines reflects the number of shared pathways between the nodes. The shaded area highlights the genes involved in cytoskeletal arrangement and cell–cell communication referred to in the text. The bold lines connecting this area to Wnt and Calcium signaling emphasize the relative strength of the pathways shared by the selected groups of genes. Other targets of gene downregulation in the CLA-fed mice include genes involved in adipocyte signaling and energy metabolism, see top, both of which are known targets of CLA, particularly of the t10c12 isomer. Complementary DNA microarray hybridization and analysis were performed as described in Materials and Methods.

Automatic matches of the figure's words to Homo sapiens gene names (unchecked): ADIPOQ, PPARA, ACSL1, PRKAA2, PCK1, PRKAR2B, LIPE, PYGL, PDE3B, ACACA, PYGM, SORBS1, LPL, GSK3B, FLT1, ABLIM3, FZD4, ATP2A1, GSN, ACTN2, GNAI1, TNNC2, CREBBP, ITPKB, SPRED2, MC2R
